Type: complex
Organism: Homo sapiens

Targets:
1. [this complex] up-regulates the activity of KLF1 by acetylation. PMID 9707565
2. [this complex] up-regulates MYOD1 by acetylation. PMID 10944526
3. [this complex] up-regulates RELA by acetylation. PMID 16382138
4. [this complex] up-regulates the activity of SMAD2 by acetylation at Lys19. PMID 17074756
5. [this complex] up-regulates the activity of SMAD3 by acetylation at Lys19. PMID 17074756, PMID 9865691
6. [this complex] up-regulates the activity of YY1 by acetylation. PMID 11486036
7. [this complex] down-regulates FLI1 by acetylation. PMID 21321929
8. [this complex] down-regulates the activity of H3-3A by acetylation at Lys28. PMID 21131905
9. [this complex] down-regulates the activity of Histone H3 (protein family) by acetylation. PMID 21131905
10. [this complex] up-regulates DDX5 by binding. PMID 12527917
11. [this complex] up-regulates MEF2C by binding. PMID 11062529
12. [this complex] up-regulates MYOD1 by binding. PMID 10944526
13. [this complex] up-regulates SMAD1 by binding. PMID 12419246
14. [this complex] increases the expression of ALOX15 by transcriptional regulation (indirect). PMID 12517954
15. [this complex] increases the expression of EPCAM by transcriptional regulation (indirect). PMID 11505407
16. [this complex] increases the expression of THBD by transcriptional regulation (indirect). PMID 15677570

Regulator: CBP/p300
Identifier: SIGNOR-C6
Members: EP300, CREBBP